Pathway figure: C-Peptide in Insulin Resistance and Vascular Complications
Paper: C-Peptide in Insulin Resistance and Vascular Complications. Dennis Bruemmer. Circ Res. 2006 Nov 24;99(11):1149-1151. PMC1829170, F1
Candidate Homo sapiens genes, from OCR of the figure and alias matching: MAPK9, AKT1, MAPK11, AKT3, MAPK8, MAPK3, MAPK1, PI3, DYM, MAPK14, AKT2, SRC, MAPK12, MAPK13, MAPK10

Caption: Regulation of SMC Proliferation in Insulin Resistance. The sine qua non of insulin resistance in adipose tissue, liver, and muscle is compensatory hyperinsulin-emia. In the insulin resistant state, tyrosine phosphorylation of the insulin receptor and signaling via the insulin receptor substrate (IRS)-1/2/PI-3 kinase/Akt pathway is impaired resulting in diminished metabolic effects. In contrast, tyrosine phosphorylation of ERK1/2 MAPK by insulin is maintained and perpetuated by other growth factors resulting in SMC proliferation and migration. As demonstrated by Walcher et al C-peptide, secreted in equimolar amounts to insulin, activates both the PI-3 kinase/Akt and ERK1/2 MAPK pathways via upstream activation of the Src kinase. Activation of these pathways results in SMC proliferation through phosphorylation of the retinoblastoma protein and cell cycle progression.
